Pathway figure: Chemoprevention of oxidative stress-associated oral carcinogenesis by sulforaphane depends on NRF2 and the isothiocyanate moiety
Paper: Chemoprevention of oxidative stress-associated oral carcinogenesis by sulforaphane depends on NRF2 and the isothiocyanate moiety. Aixian Lan, et al. Oncotarget. 2016 Aug 16;7(33):53502-53514. PMC5288201, F5

Caption: When 4NQO is quickly metabolized in the squamous epithelial cells by NQO1, the ultimate carcinogen (4-hydroxyaminoquinoline 1-oxide, 4HAQO) causes gene mutations. Meanwhile, metabolism by glutathione transferases (GSTs) results in glutathione (GSH) depletion in these cells as well, and generates ROS which also produces oxidative damages and gene mutations. These gene mutations are presumably the driving force leading to SCC in mouse tongue. As a protective response, 4NQO-GSH conjugate is expected to be eliminated through multidrug resistant protein (MRP), and ROS activates the Nrf2 pathway which regulates antioxidative stress genes such as MT1, HO1, superoxide dismutase (SOD) and catalase. It is known that NQO1, GSTs, MRP, SOD, catalase are all transcriptionally regulated by NRF2. Based on this proposed mechanism, the 4NQO-induced oral carcinogenesis model in mice shares the same mechanism of oxidative damage as human oral carcinogenesis. SFN, which acts as a chemopreventive agent for 4NQO-induced oral carcinogenesis in mouse tongue through NRF2 and the isothiocyanate moiety, is therefore potentially effective for chemoprevention of human oral cancer.
